Reaction: D-mannobiose (MNXM1107294) = beta-D-mannosyl-(1->4)-D-glucose (MNXM16324)
Mass and charge balanced.
Compounds:
- D-mannobiose (MNXM1107294; chebi:25164), C12H22O11, charge 0, SMILES OC[C@H]1O[C@@H](O[C@H]2[C@H](O)[C@H](O)C(O)O[C@@H]2CO)[C@@H](O)[C@@H](O)[C@@H]1O
- beta-D-mannosyl-(1->4)-D-glucose (MNXM16324; chebi:64351), C12H22O11, charge 0, SMILES OC[C@H]1O[C@@H](O[C@H]2[C@H](O)[C@@H](O)C(O)O[C@@H]2CO)[C@@H](O)[C@@H](O)[C@@H]1O

The same reaction in each source database:
- KEGG: Mannobiose <=> 4-O-beta-D-Mannopyranosyl-D-glucopyranose
- MetaCyc: beta-1,4-D-mannobiose <=> beta-D-mannosyl-(1->4)-D-glucose
- ModelSEED: mannobiose = 4-O-beta-D-Mannopyranosyl-D-glucopyranose

Names: beta-1,4-mannobiose 2-epimerase; cellobiose epimerase
EC numbers: 5.1.3.11 (cellobiose epimerase)
Source identifiers: KEGG R10810, MetaCyc RXN-15344, ModelSEED rxn47963
MetaNetX MNXR140541
